Transport Outer Membrane Porin in Escherichia coli O139:H28 str. E24377A
Subsystem of iEcE24377_1341, a genome-scale metabolic model of Escherichia coli O139:H28 str. E24377A. It holds 21 reactions and 6 genes.

- Salmochelin-SX [extracellular space] <=> Salmochelin-SX [periplasm]. Salmochelin SX via diffusion extracellular to periplasm, encoded by phoE [EcE24377A_0273] or ompN [EcE24377A_1560] or ompC [EcE24377A_2514].
- Deoxyribose [extracellular space] <=> Deoxyribose [periplasm]. Deoxyribose transport via diffusion extracellular to periplasm, encoded by phoE [EcE24377A_0273] or ompN [EcE24377A_1560] or ompC [EcE24377A_2514].
- 3-Phospho-D-glycerate [extracellular space] <=> 3-Phospho-D-glycerate [periplasm]. 3 Phospho D glycerate transport via diffusion extracellular to periplasm, encoded by phoE [EcE24377A_0273] or ompN [EcE24377A_1560] or ompC [EcE24377A_2514].
- Isocitrate [extracellular space] <=> Isocitrate [periplasm]. Citrate transport via diffusion extracellular to periplasm, encoded by phoE [EcE24377A_0273] or ompN [EcE24377A_1560] or ompC [EcE24377A_2514].
- L Cystine [extracellular space] <=> L Cystine [periplasm]. L cystine transport via diffusion extracellular to periplasm, encoded by phoE [EcE24377A_0273] or ompN [EcE24377A_1560] or ompC [EcE24377A_2514].
- Aminoimidazole-riboside [extracellular space] <=> Aminoimidazole-riboside [periplasm]. Aminoimidazole riboside transport via diffusion extracellular to periplasm, encoded by phoE [EcE24377A_0273] or ompN [EcE24377A_1560] or ompC [EcE24377A_2514].
- Oxaloacetate [extracellular space] <=> Oxaloacetate [periplasm]. Oxaloacetate transport via diffusion extracellular to periplasm (EC 5.3.2.2), encoded by ompN [EcE24377A_1560] or phoE [EcE24377A_0273] or ompC [EcE24377A_2514].
- Tetrathionate [extracellular space] <=> Tetrathionate [periplasm]. Tetrathionate transport via diffusion extracellular to periplasm, encoded by phoE [EcE24377A_0273] or ompN [EcE24377A_1560] or ompC [EcE24377A_2514].
- 2-Aminoethylphosphonate [extracellular space] <=> 2-Aminoethylphosphonate [periplasm]. AEP transport via diffusion extracellular to periplasm, encoded by phoE [EcE24377A_0273] or ompN [EcE24377A_1560] or ompC [EcE24377A_2514].
- D-Tagatose [extracellular space] <=> D-Tagatose [periplasm]. D Tagatose transport via diffusion extracellular to periplasm, encoded by phoE [EcE24377A_0273] or ompN [EcE24377A_1560] or ompC [EcE24377A_2514].
- Cis-Aconitate [extracellular space] <=> Cis-Aconitate [periplasm]. Cisaconitat transport via diffusion extracellular to periplasm, encoded by phoE [EcE24377A_0273] or ompN [EcE24377A_1560] or ompC [EcE24377A_2514].
- D-Glycerate 2-phosphate [extracellular space] <=> D-Glycerate 2-phosphate [periplasm]. D Glycerate 2 phosphate transport via diffusion extracellular to periplasm, encoded by phoE [EcE24377A_0273] or ompN [EcE24377A_1560] or ompC [EcE24377A_2514].
- Formamide [extracellular space] <=> Formamide [periplasm]. Formamide transport via diffusion extracellular to periplasm, encoded by phoE [EcE24377A_0273] or ompN [EcE24377A_1560] or ompC [EcE24377A_2514].
- Cellobiose [extracellular space] <=> Cellobiose [periplasm]. Cellobiose transport transport via diffusion extracellular to periplasm, encoded by phoE [EcE24377A_0273] or ompF [EcE24377A_1029] or ompN [EcE24377A_1560] or ompC [EcE24377A_2514].
- Cellobiose [periplasm] => Cellobiose [cytosol]. Cellobiose transport via permease, encoded by EcE24377A_1736.
- Raffinose [extracellular space] <=> Raffinose [periplasm]. Raffinose transport transport via diffusion extracellular to periplasm, encoded by phoE [EcE24377A_0273] or ompF [EcE24377A_1029] or ompN [EcE24377A_1560] or ompC [EcE24377A_2514].
- 3 Hydroxyphenylacetic acid [extracellular space] <=> 3 Hydroxyphenylacetic acid [periplasm]. 3 hydroxyphenylacetic acid transport via diffusion extracellular to periplasm, encoded by phoE [EcE24377A_0273] or ompF [EcE24377A_1029] or ompN [EcE24377A_1560] or ompC [EcE24377A_2514].
- D Galactosamine [extracellular space] <=> D Galactosamine [periplasm]. D Galactosamine transport transport via diffusion extracellular to periplasm, encoded by phoE [EcE24377A_0273] or ompF [EcE24377A_1029] or ompN [EcE24377A_1560] or ompC [EcE24377A_2514].
- Salicin [extracellular space] <=> Salicin [periplasm]. Salicin transport transport via diffusion extracellular to periplasm, encoded by phoE [EcE24377A_0273] or ompF [EcE24377A_1029] or ompN [EcE24377A_1560] or ompC [EcE24377A_2514].
- Salicin [periplasm] => Salicin [cytosol]. Salicin transport via permease, encoded by EcE24377A_1736.
- Sucrose [periplasm] => Sucrose [cytosol]. Sucrose transport via permease, encoded by EcE24377A_2646.